Ortholog: multiple epidermal growth factor-like domains protein 10/11
KEGG ortholog K24068
Symbol: MEGF10_11

## Pathways
* Efferocytosis (map04148)

## Diseases
* Congenital myopathy (H01810)
* Early-onset myopathy, areflexia, respiratory distress, and dysphagia (H02321)

## Functional classification
* KEGG Orthology (KO) > Brite Hierarchies > Protein families: genetic information processing > Membrane trafficking
* Membrane trafficking > Endocytosis > Phagocytosis > Others

## Genes in model organisms
* Homo sapiens (human): MEGF11, MEGF10
* Mus musculus (house mouse): Megf11, Megf10
* Drosophila melanogaster (fruit fly): drpr
* Rattus norvegicus (rat): Megf10, Megf11
* Danio rerio (zebrafish): megf11, megf10

## References
* Suzuki E and Nakayama M. MEGF10 is a mammalian ortholog of CED-1 that interacts with clathrin assembly protein complex 2 medium chain and induces large vacuole formation. Exp Cell Res 313:3729-42 (2007) doi:10.1016/j.yexcr.2007.06.015
* Wu HH et al. Glial precursors clear sensory neuron corpses during development via Jedi-1, an engulfment receptor. Nat Neurosci 12:1534-41 (2009) doi:10.1038/nn.2446
